Dynamin-3 (gene DNM3, UniProt Q9UQ16, HMDBP08365, locus 1q24.3); also called Dynamin, testicular, T-dynamin

Organism: Homo sapiens
EC: 3.6.5.5
Location: Cytoplasm; Cytoplasm (Potential); cytoskeleton (Potential)
General function: Involved in GTP binding
Specific function: Microtubule-associated force-producing protein involved in producing microtubule bundles and able to bind and hydrolyze GTP. Most probably involved in vesicular trafficking processes, in particular endocytosis (By similarity).
Domains: PH (PF00169), Dynamin_N (PF00350), Dynamin_M (PF01031), GED (PF02212)

Pathways
Bacterial invasion of epithelial cells (map05100); Endocrine and other factor-regulated calcium reabsorption (map04961); Endocytosis (map04144); Fc gamma R-mediated phagocytosis (map04666); Synaptic vesicle cycle (map04721)

Associated metabolites
Guanosine triphosphate; Water; Guanosine diphosphate; Phosphate

Gene Ontology
Biological process: filopodium assembly; endocytosis; synapse assembly
Cellular component: mitochondrion; perinuclear region of cytoplasm; postsynaptic density; microtubule
Function: nucleoside-triphosphatase activity; nucleotide binding; catalytic activity; hydrolase activity; binding; hydrolase activity, acting on acid anhydrides; hydrolase activity, acting on acid anhydrides, in phosphorus-containing anhydrides; gtpase activity; pyrophosphatase activity; gtp binding; purine nucleotide binding; guanyl ribonucleotide binding; guanyl nucleotide binding
Molecular function: GTP binding; GTPase activity; phospholipid binding

References
PMID 16710414, PMID 19608861, PMID 11230166, PMID 12168954, PMID 10048485